Pathway figure: Model linking the adaptive and innate immune responses during tumour development via IL-33-ILC2 axis
Paper: Type 2 Innate Lymphocytes Actuate Immunity Against Tumours and Limit Cancer Metastasis. Iryna Saranchova, et al. Sci Rep. 2018;8:2924. PMC5811448, F9
Candidate Homo sapiens genes, from OCR of the figure and alias matching: IL33, STAT6, STAT1, CXCL9, CXCL10, TH

Caption: Model linking the adaptive and innate immune responses during tumour development via IL-33-ILC2 axis. IL-33-expressing tumour environment stimulates the development of ILC2 cells and functionally activates them through the ST2 receptor pathway. Functionally active ILC2s alter the tumour microenvironment triggering both innate and adaptive immune responses. ILC2s recruit DCs through IL-13 production, stimulate Th2 cells and possibly Th1 cells through direct ILC2 antigen presentation via MHC-II molecules, and indirectly stimulate CTL precursor cells through DC endogenous antigen presentation or cross-presentation via MHC-I molecules. Th1 and Th2 cells may also be activated by DCs through exogenous antigen presentation via MHC-II molecules. Through the release of IL-5 by ILC2s and subsequent recruitment of eosinophils, the chemokine profiles of tumour microenvironment is changed to attract Th1 and CD8+ T cells and to direct the activation of CTL-mediated killing and cancer rejection. This mechanism acts to suppress the frequency of circulating tumours cell and subsequent metastasis. In metastatic tumours with low IL-33 content, the IL-33/ILC2 pathway is not initiated and immune escape is facilitated.
